an N-acyl-15-methylhexadecasphing-4-enine + H2O = 15-methylhexadecasphing-4-enine + a fatty acid
Rhea reaction RHEA:34711

Left side:
- an N-acyl-15-methylhexadecasphing-4-enine [N-acyl-15-methylhexadecasphing-4-enine]: CHEBI:70846; formula C18H34NO3R, charge 0; SMILES *C(=O)N[C@@H](CO)[C@H](O)/C=C/CCCCCCCCCC(C)C
- H2O [water]: CHEBI:15377; formula H2O, charge 0; SMILES O
Right side:
- 15-methylhexadecasphing-4-enine [15-methylhexadecasphing-4-enine(1+)]: CHEBI:70771; formula C17H36NO2, charge 1; SMILES CC(C)CCCCCCCCC/C=C/[C@@H](O)[C@@H]([NH3+])CO
- a fatty acid [fatty acid anion]: CHEBI:28868; formula CO2R, charge -1; SMILES *C(=O)[O-]
Reaction SMILES (left to right): *C(=O)N[C@@H](CO)[C@H](O)/C=C/CCCCCCCCCC(C)C.[H]O[H]>>CC(C)CCCCCCCCC/C=C/[C@@H](O)[C@@H]([NH3+])CO.*C(=O)[O-]
Status: approved, chemically balanced.
Specific form of: an N-acyl-sphingoid base + H2O = a sphingoid base + a fatty acid (RHEA:78455)

Enzymes curated in Swiss-Prot (3 proteins, 1 organisms):
- Caenorhabditis elegans: W02F12.2, Alkaline ceramidase (O45145; physiological direction left-to-right; curator inference); asah-1, Acid ceramidase (O45686; physiological direction left-to-right; curator inference); asah-2, Probable acid ceramidase (Q09551; physiological direction left-to-right; curator inference)
